homomethionine N-monooxygenase
KEGG ortholog K12154
Symbol: CYP79F1
EC: 1.14.14.42

Reactions catalysed
Homomethionine + 2 [Reduced NADPH---hemoprotein reductase] + 2 Oxygen <=> 4-Methylthiobutanaldoxime + 2 [Oxidized NADPH---hemoprotein reductase] + CO2 + 3 H2O (R08665)
Dihomomethionine + 2 [Reduced NADPH---hemoprotein reductase] + 2 Oxygen <=> 5-Methylthiopentanaldoxime + 2 [Oxidized NADPH---hemoprotein reductase] + CO2 + 3 H2O (R08670)
Trihomomethionine + 2 [Reduced NADPH---hemoprotein reductase] + 2 Oxygen <=> 6-Methylthiohexanaldoxime + 2 [Oxidized NADPH---hemoprotein reductase] + CO2 + 3 H2O (R08672)
Tetrahomomethionine + 2 [Reduced NADPH---hemoprotein reductase] + 2 Oxygen <=> 7-Methylthioheptanaldoxime + 2 [Oxidized NADPH---hemoprotein reductase] + CO2 + 3 H2O (R08673)
Pentahomomethionine + 2 [Reduced NADPH---hemoprotein reductase] + 2 Oxygen <=> 8-Methylthiooctanaldoxime + 2 [Oxidized NADPH---hemoprotein reductase] + CO2 + 3 H2O (R08674)
Hexahomomethionine + 2 [Reduced NADPH---hemoprotein reductase] + 2 Oxygen <=> 9-Methylthiononanaldoxime + 2 [Oxidized NADPH---hemoprotein reductase] + CO2 + 3 H2O (R08675)

Pathways
Glucosinolate biosynthesis (map00966)
Biosynthesis of secondary metabolites (map01110)
2-Oxocarboxylic acid metabolism (map01210)

Modules
Glucosinolate biosynthesis, homomethionine => glucoiberverin / dihomomethionine => glucoerucin (M01064)

Functional classification
KEGG Orthology (KO) > Brite Hierarchies > Protein families: metabolism > Cytochrome P450
Enzymes > 1. Oxidoreductases > 1.14  Acting on paired donors, with incorporation or reduction of molecular oxygen > 1.14.14  With reduced flavin or flavoprotein as one donor, and incorporation of one atom of oxygen into the other donor > 1.14.14.42  homomethionine N-monooxygenase
Cytochrome P450 > Cytochrome P450, plant type > CYP79 family

Genes in model organisms
Arabidopsis thaliana (thale cress): CYP79F1

References
Hansen CH et al. Cytochrome p450 CYP79F1 from arabidopsis catalyzes the conversion of dihomomethionine and trihomomethionine to the corresponding aldoximes in the biosynthesis of aliphatic glucosinolates. J Biol Chem 276:11078-85 (2001) doi:10.1074/jbc.M010123200
